MNXR154793: Transport of AspGluTrp, Extracellular

Reaction: PMF (MNXM01) [side 1] + Aspartyl-Glutamyl-Tryptophan (MNXM744650) [side 1] = PMF (MNXM01) [side 2] + Aspartyl-Glutamyl-Tryptophan (MNXM744650) [side 2]
Mass and charge balanced. Transport between compartments.
Compounds:
- PMF (MNXM01; mnx:PMF), H, charge 1, SMILES [H+]
- Aspartyl-Glutamyl-Tryptophan (MNXM744650; biggM:aspglutrp), C20H22N4O8, charge -2, SMILES N[C@H](CC(=O)[O-])C(=O)N[C@@H](CCC(=O)[O-])C(=O)N[C@H](CC1=CNC2=C1C=CC=C2)C(=O)O

The same reaction in each source database:
- BiGG ASPGLUTRPt (Transport of AspGluTrp, Extracellular): H+ [cytosol] + Aspartyl-Glutamyl-Tryptophan [cytosol] = H+ [extracellular] + Aspartyl-Glutamyl-Tryptophan [extracellular]
- VMH ASPGLUTRPt: h [extracellular] + Aspartyl-Glutamyl-Tryptophan [extracellular] => h [cytosol] + Aspartyl-Glutamyl-Tryptophan [cytosol]
